MNXR102844: 1-Phosphatidylinositol-4-Phosphate 5-Kinase

Reaction: Phosphatidylinositol (homo sapiens) (MNXM1104079) + ATP (MNXM3) = H(+) (MNXM1) + ADP (MNXM40333) + 1-Phosphatidyl-1D-myo-inositol 5-phosphate (Homo sapiens) (MNXM4242)
Mass and charge balanced.

The same reaction in each source database:
- BiGG HMR_6580 (1-Phosphatidylinositol-4-Phosphate 5-Kinase): ADP C10H12N5O10P2 + H+ + 1-Phosphatidyl-1D-myo-inositol 5-phosphate (Homo sapiens) = ATP C10H12N5O13P3 + Phosphatidylinositol (homo sapiens)
- BiGG PIK5 (Phosphatidylinositol 5-kinase): ADP C10H12N5O10P2 + H+ + 1-Phosphatidyl-1D-myo-inositol 5-phosphate (Homo sapiens) = ATP C10H12N5O13P3 + Phosphatidylinositol (homo sapiens)
- BiGG PIK5n (Phosphatidylinositol 5-kinase, nuclear): ADP C10H12N5O10P2 + H+ + 1-Phosphatidyl-1D-myo-inositol 5-phosphate (Homo sapiens) = ATP C10H12N5O13P3 + Phosphatidylinositol (homo sapiens)
- BiGG RE1441R_1 (1-Phosphatidylinositol-4-Phosphate 5-Kinase): H+ + ADP C10H12N5O10P2 + 1-Phosphatidyl-1D-myo-inositol 5-phosphate (Homo sapiens) = ATP C10H12N5O13P3 + Phosphatidylinositol (homo sapiens)
